MNXR203041: reaction in the MetaNetX namespace

Reaction: (S)-malate (MNXM1107192) [side 1] + (R)-lactate (MNXM1371362) [side 2] = (S)-malate (MNXM1107192) [side 2] + (R)-lactate (MNXM1371362) [side 1]
Mass and charge balanced. Transport between compartments.
Compounds:
- (S)-malate (MNXM1107192; chebi:15589), C4H4O5, charge -2, SMILES O=C([O-])C[C@H](O)C(=O)[O-]
- (R)-lactate (MNXM1371362; chebi:16004), C3H5O3, charge -1, SMILES C[C@@H](O)C(=O)[O-]

The same reaction in each source database:
- Rhea 79479: (R)-lactate(in) + (S)-malate(out) = (R)-lactate(out) + (S)-malate(in)
